MNXR181006: phenylacetyl-CoA dehydrogenase

Reaction: phenylacetyl-CoA + 2 2-demethylmenaquinone-8 + H2O = phenylglyoxylyl-CoA + 2 2-demethylmenaquinol-8
Mass and charge balanced.
Compounds:
- phenylacetyl-CoA (MNXM1104563; chebi:57390), C29H38N7O17P3S, charge -4, SMILES CC(C)(COP(=O)([O-])OP(=O)([O-])OC[C@H]1O[C@@H](N2C=NC3=C2N=CN=C3N)[C@H](O)[C@@H]1OP(=O)([O-])[O-])[C@@H](O)C(=O)NCCC(=O)NCCSC(=O)CC1=CC=CC=C1
- 2-demethylmenaquinone-8 (MNXM2178; chebi:48455), C50H70O2, charge 0, SMILES CC(C)=CCC/C(C)=C/CC/C(C)=C/CC/C(C)=C/CC/C(C)=C/CC/C(C)=C/CC/C(C)=C/CC/C(C)=C/CC1=CC(=O)C2=CC=CC=C2C1=O
- H2O (WATER; mnx:WATER), H2O, charge 0, SMILES [H]O[H]
- phenylglyoxylyl-CoA (MNXM2272; chebi:58811), C29H36N7O18P3S, charge -4, SMILES CC(C)(COP(=O)([O-])OP(=O)([O-])OC[C@H]1O[C@@H](N2C=NC3=C2N=CN=C3N)[C@H](O)[C@@H]1OP(=O)([O-])[O-])[C@@H](O)C(=O)NCCC(=O)NCCSC(=O)C(=O)C1=CC=CC=C1
- 2-demethylmenaquinol-8 (MNXM558; chebi:61873), C50H72O2, charge 0, SMILES CC(C)=CCC/C(C)=C/CC/C(C)=C/CC/C(C)=C/CC/C(C)=C/CC/C(C)=C/CC/C(C)=C/CC/C(C)=C/CC1=CC(O)=C2C=CC=CC2=C1O
EC numbers: 1.17.5.1 (phenylacetyl-CoA dehydrogenase)

The same reaction in each source database:
- ModelSEED rxn35637 (phenylacetyl-CoA dehydrogenase; 1.17.5.1-RXN.c.metaexp.CPD-12115_DEMETHYLMENAQUINONE; phenylacetyl-CoA:acceptor oxidoreductase; phenylacetyl-CoA:quinone oxidoreductase): H2O + Phenylacetyl-CoA + 2 2-Demethylmenaquinone 8 = Phenylglyoxylyl-CoA + 2 2-Demethylmenaquinol 8
